Scutellaria baicalensis extract
Mus musculus, Comparative Toxicogenomics Database, MeSH C499814

Interactions in context:
- Scutellaria baicalensis extract inhibits the reaction [Lipopolysaccharides results in increased expression of BAX protein] (PMID 21299906)
- [Lipopolysaccharides co-treated with Scutellaria baicalensis extract] results in increased cleavage of and results in increased activity of CASP3 protein (PMID 21299906)
- Scutellaria baicalensis extract inhibits the reaction [Lipopolysaccharides results in increased expression of NOS2 protein] (PMID 21299906)
- Scutellaria baicalensis extract inhibits the reaction [Lipopolysaccharides results in increased expression of PTGS2 protein] (PMID 21299906)
